Coenzyme A biosynthesis in Salmonella enteritidis PT4 (strain P125109)

Class: Cofactor biosynthesis

Sub-pathway: CoA from (R)-pantothenate
Step 1 of 5: Pantothenate kinase, gene coaA (SEN3928), UniProt B5QXR5, EC 2.7.1.33
  (R)-pantothenate + ATP = (R)-4'-phosphopantothenate + ADP + H(+) [RHEA:16373]
  Location: Cytoplasm
  Evidence for the pathway: by sequence model
Step 4 of 5: Phosphopantetheine adenylyltransferase, gene coaD (SEN3547), UniProt B5R5F8, EC 2.7.7.3
  (R)-4'-phosphopantetheine + ATP + H(+) = 3'-dephospho-CoA + diphosphate [RHEA:19801]
  Cofactors: Mg(2+)
  Location: Cytoplasm
  Evidence for the pathway: by sequence model
